Organism: Homo sapiens
Source: TRRUST v2
Content: regulatory links found by sentence-based text mining and checked by hand

Activated targets (1):
- AHR (aryl hydrocarbon receptor): PMID 11469723

Repressed targets (4):
- TFF1 (trefoil factor 1): PMID 21984905
- NFKB2 (nuclear factor kappa B subunit 2): PMID 21984905
- GREB1 (growth regulating estrogen receptor binding 1): PMID 21984905
- RSF1 (remodeling and spacing factor 1): PMID 21984905

Transcription factor: AIP (AHR interacting HSP90 co-chaperone)
